Automatic matches of the figure's words to Homo sapiens gene names (unchecked): MAPK8, MAPK14, MAPK13, MAPK12, MAPK1, RPS4X, MAPK9, MAPK11, MAPK3, MAPK10

Caption: Schematic diagram of HOXB9 facilitating the formation of a hypertrophic scar. HOXB9 activates the MAPK pathway by phosphorylating ERK, JNK and p38, potentially by interacting directly with p38. Activated MAPK leads to the transcription of laminin, FN and Col1 mRNA, increasing their protein expression levels, which reconstructs the ECM and contributes to hypertrophic scar formation. Increased laminin, FN and Col1 may in return increase p-ERK, p-JNK and p-p38 levels. FN, fibronectin; Col1, collagen type I; HOXB9, homeobox B9; ERK, extracellular signal-regulated kinase; JNK, c-Jun N-terminal kinase; p, phosphorylated; MAPK, mitogen-activated protein kinase.
Paper: Homeobox B9 facilitates hypertrophic scar formation via activating the mitogen-activated protein kinase signaling pathway. Qun Xie, et al. Mol Med Rep. 2017 Aug;16(2):1669-1676. PMC5562094, Figure 6
Pathway figure: HOXB9 facilitating the formation of a hypertrophic scar
